Text mining of the figure suggests these Homo sapiens genes: C1S, C1QB, C1R, C1QA, C1QC

Caption: The proposed metabolic pathway of ABZ in H. contortus adults.
Paper: Metabolism of albendazole, ricobendazole and flubendazole in Haemonchus contortus adults: Sex differences, resistance-related differences and the identification of new metabolites. Lucie Raisová Stuchlíková, et al. Int J Parasitol Drugs Drug Resist. 2018 Apr;8(1):50-58. PMC6114105, Fig. 3
Pathway figure: The proposed metabolic pathway of ABZ in H
